Pathway figure: LpxI structures reveal how a lipid A precursor is synthesized
Paper: LpxI structures reveal how a lipid A precursor is synthesized. Louis E. Metzger, et al. Nat Struct Mol Biol. ;19(11):1132-1138. PMC3562136, F1

Caption: a), A cross-section of a generic Gram-negative bacterial cell envelope. Lipid A comprises the hydrophobic membrane anchor of lipopolysaccharide (LPS). LPS is the major structural component of the outer leaflet of the outer membrane. b), A summary the constitutive lipid A biosynthesis pathway in a generic LpxI-containing Gram-negative bacterium. The glucosamine saccharides of the lipid A precursors are drawn in cyan, while lipid A biosynthetic enzymes are shown in purple or blue. LpxI (or LpxH) and LpxB perform catalysis at the cytoplasmic interface of the inner membrane. Kdo2-Lipid A is the minimum structure required for growth and viability in most Gram-negative bacteria.
